2,2-Bis(4-hydroxyphenyl)-1-propanol <=> 2,2-Bis(4-hydroxyphenyl)-propanoic acid
KEGG reaction R06887

## Equation
2,2-Bis(4-hydroxyphenyl)-1-propanol <=> 2,2-Bis(4-hydroxyphenyl)-propanoic acid

## Compounds
  2,2-Bis(4-hydroxyphenyl)-1-propanol (C13631, C15H16O3)
  2,2-Bis(4-hydroxyphenyl)-propanoic acid (C13633, C15H14O4)

## Substrate-product pairs
  2,2-Bis(4-hydroxyphenyl)-1-propanol / 2,2-Bis(4-hydroxyphenyl)-propanoic acid (RC01695)

## Pathways
  Bisphenol degradation (map00363)
  Microbial metabolism in diverse environments (map01120)

## Comment
  unclear reaction
